iECBD_1354: Transport, Outer Membrane Porin (part 2 of 2)
Organism: Escherichia coli 'BL21-Gold(DE3)pLysS AG'
271 reactions and 7 genes.

136. Guanosine transport via diffusion (extracellular to periplasm)
   Guanosine [extracellular space] <-> Guanosine [periplasm]
   Genes: ECBD_3378 or ECBD_2666 or ECBD_2247 or ompC
   MetaNetX MNXR100433

137. Glycerol-3-phosphate transport via diffusion (extracellular to periplasm)
   Glycerol 3-phosphate [extracellular space] <-> Glycerol 3-phosphate [periplasm]
   Genes: ECBD_3378 or ECBD_2666 or ECBD_2247 or ompC
   Rhea 34969, 34967; MetaNetX MNXR100308

138. D-glycerate transport via diffusion (extracellular to periplasm)
   (R)-Glycerate [extracellular space] <-> (R)-Glycerate [periplasm]
   Genes: ECBD_3378 or ECBD_2666 or ECBD_2247 or ompC
   MetaNetX MNXR100323

139. Glutathione (ox) transport via diffusion (extracellular to periplasm)
   Oxidized glutathione [extracellular space] <-> Oxidized glutathione [periplasm]
   Genes: ECBD_3378 or ECBD_2666 or ECBD_2247 or ompC
   MetaNetX MNXR100443

140. Glutathione transport via diffusion (extracellular to periplasm)
   Reduced glutathione [extracellular space] <-> Reduced glutathione [periplasm]
   Genes: ECBD_3378 or ECBD_2666 or ECBD_2247 or ompC
   MetaNetX MNXR100449

141. Glycolate transport via diffusion (extracellular to periplasm)
   Glycolate [extracellular space] <-> Glycolate [periplasm]
   Genes: ECBD_3378 or ECBD_2666 or ECBD_2247 or ompC
   Rhea 29448, 29450; MetaNetX MNXR100333

142. GTP transport via diffusion (extracellular to periplasm)
   GTP [extracellular space] <-> GTP [periplasm]
   Genes: ECBD_3378 or ECBD_2666 or ECBD_2247 or ompC
   MetaNetX MNXR100462

143. Glycerol transport via diffusion (extracellular to periplasm)
   Glycerol [extracellular space] <-> Glycerol [periplasm]
   Genes: ECBD_3378 or ECBD_2666 or ECBD_2247 or ompC
   Rhea 29676, 29678; MetaNetX MNXR100343

144. Hydrogen peroxide transport via diffusion (external)
   Hydrogen peroxide [extracellular space] <-> Hydrogen peroxide [periplasm]
   Genes: ECBD_3378 or ECBD_2666 or ECBD_2247 or ompC
   MetaNetX MNXR98640

145. H2O transport via diffusion (extracellular to periplasm)
   H2O [extracellular space] <-> H2O [periplasm]
   Genes: ECBD_2638 or ECBD_4152 or ompC or ECBD_3378 or ECBD_2298 or ECBD_2247 or ECBD_2666 (can also be spontaneous)
   Rhea 29668, 29669; MetaNetX MNXR98641

146. H2s transport via diffusion (extracellular to periplasm)
   Hydrogen sulfide [extracellular space] <-> Hydrogen sulfide [periplasm]
   Genes: ECBD_3378 or ECBD_2666 or ECBD_2247 or ompC
   MetaNetX MNXR100494

147. Hydrogen transport via diffusion (extracellular to periplasm)
   Hydrogen [extracellular space] <-> Hydrogen [periplasm]
   Genes: ECBD_3378 or ECBD_2666 or ECBD_2247 or ompC
   MetaNetX MNXR100495

148. 3-hydroxycinnamic acid transport via diffusion (extracellular to periplasm)
   3-hydroxycinnamic acid [extracellular space] <-> 3-hydroxycinnamic acid [periplasm]
   Genes: ECBD_3378 or ECBD_2666 or ECBD_2247 or ompC
   MetaNetX MNXR100571

149. Hypoxanthine transport via diffusion (extracellular to periplasm)
   Hypoxanthine [extracellular space] <-> Hypoxanthine [periplasm]
   Genes: ECBD_3378 or ECBD_2666 or ECBD_2247 or ompC
   MetaNetX MNXR100749

150. Proton transport via diffusion (extracellular to periplasm)
   H+ [extracellular space] <-> H+ [periplasm]
   Genes: ECBD_2666 or ECBD_2247 or ompC or ECBD_3378
   Rhea 34980, 34981; MetaNetX MNXR100765

151. Mercury (Hg+2) transport via diffusion (extracellular to periplasm)
   Mercury charged 2 [extracellular space] <-> Mercury charged 2 [periplasm]
   Genes: ECBD_3378 or ECBD_2666 or ECBD_2247 or ompC
   Rhea 32815, 32817; MetaNetX MNXR100625

152. L-idonate transport via diffusion (extracellular to periplasm)
   L-Idonate [extracellular space] <-> L-Idonate [periplasm]
   Genes: ECBD_3378 or ECBD_2666 or ECBD_2247 or ompC
   MetaNetX MNXR100804

153. L-histidine transport via diffusion (extracellular to periplasm)
   L-Histidine [extracellular space] <-> L-Histidine [periplasm]
   Genes: ECBD_3378 or ECBD_2666 or ECBD_2247 or ompC
   MetaNetX MNXR100649

154. L-isoleucine transport via diffusion (extracellular to periplasm)
   L-Isoleucine [extracellular space] <-> L-Isoleucine [periplasm]
   Genes: ECBD_3378 or ECBD_2666 or ECBD_2247 or ompC
   MetaNetX MNXR100824

155. IMP transport via diffusion (extracellular to periplasm)
   IMP [extracellular space] <-> IMP [periplasm]
   Genes: ECBD_3378 or ECBD_2666 or ECBD_2247 or ompC
   MetaNetX MNXR100831

156. Indole transport via diffusion (extracellular to periplasm)
   Indole [extracellular space] <-> Indole [periplasm]
   Genes: ECBD_3378 or ECBD_2666 or ECBD_2247 or ompC
   MetaNetX MNXR100836

157. L-homoserine transport via diffusion (extracellular to periplasm)
   L-Homoserine [extracellular space] <-> L-Homoserine [periplasm]
   Genes: ECBD_3378 or ECBD_2666 or ECBD_2247 or ompC
   MetaNetX MNXR100678

158. 3-(3-hydroxyphenyl)propionate transport via diffusion (extracellular to periplasm)
   3-(3-hydroxy-phenyl)propionate [extracellular space] <-> 3-(3-hydroxy-phenyl)propionate [periplasm]
   Genes: ECBD_2666 or ECBD_2247 or ompC or ECBD_3378
   MetaNetX MNXR100697

159. Inositol transport via diffusion (extracellular to periplasm)
   Myo-Inositol [extracellular space] <-> Myo-Inositol [periplasm]
   Genes: ECBD_3378 or ECBD_2666 or ECBD_2247 or ompC
   Rhea 32867, 32869; MetaNetX MNXR100848

160. Hexanoate transport via diffusion (extracellular to periplasm)
   Hexanoate (n-C6:0) [extracellular space] <-> Hexanoate (n-C6:0) [periplasm]
   Genes: ompC or ECBD_3378 or ECBD_2666 or ECBD_2247
   MetaNetX MNXR100750

161. Isethionate transport via diffusion (extracellular to periplasm)
   Isethionic acid [extracellular space] <-> Isethionic acid [periplasm]
   Genes: ECBD_3378 or ECBD_2666 or ECBD_2247 or ompC
   MetaNetX MNXR100881

162. Potassium transport via diffusion (extracellular to periplasm)
   Potassium [extracellular space] <-> Potassium [periplasm]
   Genes: ECBD_3378 or ECBD_2666 or ECBD_2247 or ompC
   Rhea 29463, 29464; MetaNetX MNXR100950

163. L-lactate transport via diffusion (extracellular to periplasm)
   L-Lactate [extracellular space] <-> L-Lactate [periplasm]
   Genes: ECBD_2666 or ECBD_2247 or ompC or ECBD_3378
   Rhea 34989, 34988; MetaNetX MNXR100999

164. L-alanyl-D-glutamate transport via diffusion (extracellular to periplasm)
   L-alanine-D-glutamate [extracellular space] <-> L-alanine-D-glutamate [periplasm]
   Genes: ompC or ECBD_2247 or ECBD_3378 or ECBD_2666
   Rhea 35127, 35128; MetaNetX MNXR101003

165. L-alanyl-L-glutamate transport via diffusion (extracellular to periplasm)
   L-alanine-L-glutamate [extracellular space] <-> L-alanine-L-glutamate [periplasm]
   Genes: ompC or ECBD_2247 or ECBD_3378 or ECBD_2666
   Rhea 35136, 35137; MetaNetX MNXR101005

166. Lactose transport via diffusion (extracellular to periplasm)
   Lactose [extracellular space] <-> Lactose [periplasm]
   Genes: ECBD_3378 or ECBD_2666 or ECBD_2247 or ompC
   MetaNetX MNXR101027

167. L-leucine transport via diffusion (extracellular to periplasm)
   L-Leucine [extracellular space] <-> L-Leucine [periplasm]
   Genes: ECBD_3378 or ECBD_2666 or ECBD_2247 or ompC
   MetaNetX MNXR101057

168. Lipoate transport via diffusion (extracellular to periplasm)
   Lipoate [extracellular space] <-> Lipoate [periplasm]
   Genes: ECBD_2247 or ompC or ECBD_2666 or ECBD_3378
   Rhea 29755, 29758; MetaNetX MNXR101092

169. D-Malate transport via diffusion (extracellular to periplasm)
   D-Malate [extracellular space] <-> D-Malate [periplasm]
   Genes: ompC or ECBD_2247 or ECBD_3378 or ECBD_2666
   MetaNetX MNXR101341

170. L-lysine transport via diffusion (extracellular to periplasm)
   L-Lysine [extracellular space] <-> L-Lysine [periplasm]
   Genes: ECBD_3378 or ECBD_2666 or ECBD_2247 or ompC
   MetaNetX MNXR101269

171. L-Lyxose transport via diffusion (extracellular to periplasm)
   L-Lyxose [extracellular space] <-> L-Lyxose [periplasm]
   Genes: ECBD_3378 or ECBD_2666 or ECBD_2247 or ompC
   MetaNetX MNXR101272

172. Melibiose transport via diffusion (extracellular to periplasm)
   Melibiose [extracellular space] <-> Melibiose [periplasm]
   Genes: ECBD_3378 or ECBD_2666 or ECBD_2247 or ompC
   MetaNetX MNXR138589

173. Methanol transport via diffusion (extracellular to periplasm)
   Methanol [extracellular space] <-> Methanol [periplasm]
   Genes: ECBD_2247 or ECBD_2666 or ompC or ECBD_3378
   Rhea 34873, 34872; MetaNetX MNXR101464

174. Malate transport via diffusion (extracellular to periplasm)
   L-Malate [extracellular space] <-> L-Malate [periplasm]
   Genes: ECBD_3378 or ECBD_2666 or ECBD_2247 or ompC
   MetaNetX MNXR101367

175. D-methionine transport via diffusion (extracellular to periplasm)
   D-Methionine [extracellular space] <-> D-Methionine [periplasm]
   Genes: ECBD_3378 or ECBD_2666 or ECBD_2247 or ompC
   Rhea 34913, 34912; MetaNetX MNXR101473

176. L-methionine S-oxide diffusion (extracellular)
   L-Methionine Sulfoxide [extracellular space] <-> L-Methionine Sulfoxide [periplasm]
   Genes: ECBD_3378 or ECBD_2666 or ECBD_2247 or ompC
   MetaNetX MNXR101483

177. L-methionine R-oxide diffusion (extracellular)
   L-methionine-R-sulfoxide [extracellular space] <-> L-methionine-R-sulfoxide [periplasm]
   Genes: ECBD_3378 or ECBD_2666 or ECBD_2247 or ompC
   MetaNetX MNXR138593

178. Mannose 6-phosphate transport via diffusion (extracellular to periplasm)
   D-Mannose 6-phosphate [extracellular space] <-> D-Mannose 6-phosphate [periplasm]
   Genes: ECBD_3378 or ECBD_2666 or ECBD_2247 or ompC
   MetaNetX MNXR101385

179. 2-O-alpha-mannosyl-D-glycerate transport via diffusion (extracellular to periplasm)
   2(alpha-D-Mannosyl)-D-glycerate [extracellular space] <-> 2(alpha-D-Mannosyl)-D-glycerate [periplasm]
   Genes: ECBD_3378 or ECBD_2666 or ECBD_2247 or ompC
   MetaNetX MNXR101395

180. D-mannose transport via diffusion (extracellular to periplasm)
   D-Mannose [extracellular space] <-> D-Mannose [periplasm]
   Genes: ECBD_3378 or ECBD_2666 or ECBD_2247 or ompC
   MetaNetX MNXR101402

181. L-methionine transport via diffusion (extracellular to periplasm)
   L-Methionine [extracellular space] <-> L-Methionine [periplasm]
   Genes: ECBD_3378 or ECBD_2666 or ECBD_2247 or ompC
   MetaNetX MNXR101493

182. Magnesium (Mg+2) transport via diffusion (extracellular to periplasm)
   Magnesium [extracellular space] <-> Magnesium [periplasm]
   Genes: ECBD_3378 or ECBD_2666 or ECBD_2247 or ompC
   Rhea 29827, 29828; MetaNetX MNXR101507

183. Minocycline transport via diffusion (extracellular to periplasm)
   Minocycline [extracellular space] <-> Minocycline [periplasm]
   Genes: ECBD_2247 or ompC or ECBD_2666 or ECBD_3378
   Rhea 35168, 35167; MetaNetX MNXR101582

184. Mannitol transport via diffusion (extracellular to periplasm)
   D-Mannitol [extracellular space] <-> D-Mannitol [periplasm]
   Genes: ECBD_3378 or ECBD_2666 or ECBD_2247 or ompC
   MetaNetX MNXR101678

185. Manganese (Mn+2) transport via diffusion (extracellular to periplasm)
   Manganese [extracellular space] <-> Manganese [periplasm]
   Genes: ECBD_3378 or ECBD_2666 or ECBD_2247 or ompC
   Rhea 28702, 28699; MetaNetX MNXR101670

186. S-methyl-L-methionine transport via diffusion (extracellular to periplasm)
   S-Methyl-L-methionine [extracellular space] <-> S-Methyl-L-methionine [periplasm]
   Genes: ECBD_3378 or ECBD_2666 or ECBD_2247 or ompC
   MetaNetX MNXR101659

187. Molybdate transport via diffusion (extracellular to periplasm)
   Molybdate [extracellular space] <-> Molybdate [periplasm]
   Genes: ECBD_3378 or ECBD_2666 or ECBD_2247 or ompC
   Rhea 34909, 34907; MetaNetX MNXR101690

188. Sodium transport via diffusion (extracellular to periplasm)
   Sodium [extracellular space] <-> Sodium [periplasm]
   Genes: ECBD_3378 or ECBD_2666 or ECBD_2247 or ompC
   Rhea 34963, 34966; MetaNetX MNXR101804

189. Methanesulfonate transport via diffusion (extracellular to periplasm)
   Methanesulfonate [extracellular space] <-> Methanesulfonate [periplasm]
   Genes: ECBD_3378 or ECBD_2666 or ECBD_2247 or ompC
   MetaNetX MNXR101742

190. Nitrious oxide transport via diffusion (extracellular to periplasm)
   Nitrous oxide [extracellular space] <-> Nitrous oxide [periplasm]
   Genes: ECBD_3378 or ECBD_2666 or ECBD_2247 or ompC
   MetaNetX MNXR101797

191. Ammonia transport via diffusion (extracellular to periplasm)
   Ammonium [extracellular space] <-> Ammonium [periplasm]
   Genes: ECBD_3378 or ECBD_2666 or ECBD_2247 or ompC
   Rhea 28749, 28748; MetaNetX MNXR101950

192. Nickel transport via diffusion (extracellular to periplasm)
   Nickel [extracellular space] <-> Nickel [periplasm]
   Genes: ECBD_3378 or ECBD_2666 or ECBD_2247 or ompC
   Rhea 29833, 29831; MetaNetX MNXR101958

193. Nicotinic acid transport via diffusion (extracellular to periplasm)
   Nicotinate [extracellular space] <-> Nicotinate [periplasm]
   Genes: ECBD_3378 or ECBD_2666 or ECBD_2247 or ompC
   MetaNetX MNXR101808

194. NMN transport via diffusion (extracellular to periplasm)
   NMN [extracellular space] <-> NMN [periplasm]
   Genes: ECBD_3378 or ECBD_2666 or ECBD_2247 or ompC
   Rhea 28485, 28483; MetaNetX MNXR101972

195. Nitrite transport via diffusion (extracellular to periplasm)
   Nitrite [extracellular space] <-> Nitrite [periplasm]
   Genes: ECBD_3378 or ECBD_2666 or ECBD_2247 or ompC
   Rhea 28983, 28986; MetaNetX MNXR101912

196. Nitrate transport via diffusion (extracellular to periplasm)
   Nitrate [extracellular space] <-> Nitrate [periplasm]
   Genes: ECBD_2247 or ECBD_3378 or ECBD_2666 or ompC
   Rhea 34924, 34926; MetaNetX MNXR101992

197. Nitric oxide transport via diffusion (extracellular to periplasm)
   Nitric oxide [extracellular space] <-> Nitric oxide [periplasm]
   Genes: ECBD_3378 or ECBD_2666 or ECBD_2247 or ompC
   MetaNetX MNXR101998

198. Ornithine transport via diffusion (extracellular to periplasm)
   Ornithine [extracellular space] <-> Ornithine [periplasm]
   Genes: ECBD_3378 or ECBD_2666 or ECBD_2247 or ompC
   MetaNetX MNXR102223

199. Orotate transport via diffusion (extracellular to periplasm)
   Orotate [extracellular space] <-> Orotate [periplasm]
   Genes: ompC or ECBD_2247 or ECBD_2666 or ECBD_3378
   MetaNetX MNXR102230

200. Superoxide anion transport via diffusion (extracellular to periplasm)
   Superoxide anion [extracellular space] <-> Superoxide anion [periplasm]
   Genes: ECBD_2247 or ompC or ECBD_3378 or ECBD_2666
   MetaNetX MNXR102089

201. Oxygen transport via diffusion (extracellular to periplasm)
   O2 [extracellular space] <-> O2 [periplasm]
   Genes: ECBD_3378 or ECBD_2666 or ECBD_2247 or ompC
   MetaNetX MNXR102090

202. Octanoate transport via diffusion (extracellular to periplasm)
   Octanoate (n-C8:0) [extracellular space] <-> Octanoate (n-C8:0) [periplasm]
   Genes: ECBD_3378 or ECBD_2666 or ECBD_2247 or ompC
   Rhea 29761, 29762; MetaNetX MNXR99126

203. Phenethylacetaldehyde transport via diffusion (extracellular to periplasm)
   Phenylacetaldehyde [extracellular space] <-> Phenylacetaldehyde [periplasm]
   Genes: ECBD_3378 or ECBD_2666 or ECBD_2247 or ompC
   MetaNetX MNXR102312

204. Phenethylamine transport via diffusion (extracellular to periplasm)
   Phenethylamine [extracellular space] <-> Phenethylamine [periplasm]
   Genes: ECBD_3378 or ECBD_2666 or ECBD_2247 or ompC
   Rhea 29745, 29744; MetaNetX MNXR102462

205. Propanal transport via diffusion (extracellular to periplasm)
   Propanal [extracellular space] <-> Propanal [periplasm]
   Genes: ECBD_3378 or ECBD_2666 or ECBD_2247 or ompC
   MetaNetX MNXR103071

206. Propionate transport via diffusion
   Propionate (n-C3:0) [extracellular space] <-> Propionate (n-C3:0) [periplasm]
   Genes: ECBD_2247 or ECBD_2666 or ompC or ECBD_3378
   MetaNetX MNXR103094

207. L-phenylalanine transport via diffusion (extracellular to periplasm)
   L-Phenylalanine [extracellular space] <-> L-Phenylalanine [periplasm]
   Genes: ECBD_3378 or ECBD_2666 or ECBD_2247 or ompC
   Rhea 27952, 27951; MetaNetX MNXR102637

208. 3-phenylpropionate transport via diffusion (extracellular to periplasm)
   Phenylpropanoate [extracellular space] <-> Phenylpropanoate [periplasm]
   Genes: ECBD_3378 or ECBD_2666 or ECBD_2247 or ompC
   Rhea 29748, 29750; MetaNetX MNXR103136

209. Phosphonate transport via diffusion (extracellular to periplasm)
   Phosphonate [extracellular space] <-> Phosphonate [periplasm]
   Genes: ECBD_3378 or ECBD_2666 or ECBD_2247 or ompC
   MetaNetX MNXR103151

210. Phosphate transport via diffusion (extracellular to periplasm)
   Phosphate [extracellular space] <-> Phosphate [periplasm]
   Genes: ECBD_3378 or ECBD_2666 or ECBD_2247 or ompC
   Rhea 32824, 32826; MetaNetX MNXR102871

211. L-Prolinylglycine transport via diffusion (extracellular to periplasm)
   L-Prolinylglycine [extracellular space] <-> L-Prolinylglycine [periplasm]
   Genes: ECBD_3378 or ECBD_2666 or ECBD_2247 or ompC
   MetaNetX MNXR103191

212. L-proline transport via diffusion (extracellular to periplasm)
   L-Proline [extracellular space] <-> L-Proline [periplasm]
   Genes: ECBD_2247 or ompC or ECBD_3378 or ECBD_2666
   MetaNetX MNXR103213

213. Psicoselysine transporter via diffusion (extracellular)
   Psicoselysine [extracellular space] <-> Psicoselysine [periplasm]
   Genes: ompC or ECBD_2247 or ECBD_3378 or ECBD_2666
   Rhea 28450, 28453; MetaNetX MNXR103228

214. Putrescine transport via diffusion (extracellular to periplasm)
   Putrescine [extracellular space] <-> Putrescine [periplasm]
   Genes: ECBD_3378 or ECBD_2666 or ECBD_2247 or ompC
   MetaNetX MNXR103339

215. Phospho-L-serine transport via diffusion (extracellular to periplasm)
   O-Phospho-L-serine [extracellular space] <-> O-Phospho-L-serine [periplasm]
   Genes: ECBD_3378 or ECBD_2666 or ECBD_2247 or ompC
   MetaNetX MNXR103246

216. Pyridoxamine transport via diffusion (extracellular)
   Pyridoxamine [extracellular space] <-> Pyridoxamine [periplasm]
   Genes: ompC or ECBD_2666 or ECBD_2247 or ECBD_3378
   Rhea 28468, 28467; MetaNetX MNXR103358

217. Pyridoxine transport via diffusion (extracellular)
   Pyridoxine [extracellular space] <-> Pyridoxine [periplasm]
   Genes: ompC or ECBD_2666 or ECBD_2247 or ECBD_3378
   Rhea 28472, 28470; MetaNetX MNXR103364

218. Ribose transport via diffusion (extracellular to periplasm)
   D-Ribose [extracellular space] <-> D-Ribose [periplasm]
   Genes: ECBD_3378 or ECBD_2666 or ECBD_2247 or ompC
   MetaNetX MNXR104036

219. L-rhamnose transport via diffusion (extracellular to periplasm)
   L-Rhamnose [extracellular space] <-> L-Rhamnose [periplasm]
   Genes: ompC or ECBD_3378 or ECBD_2666 or ECBD_2247
   Rhea 34995, 34998; MetaNetX MNXR104042

220. Pyridoxal transport via diffusion (extracellular)
   Pyridoxal [extracellular space] <-> Pyridoxal [periplasm]
   Genes: ompC or ECBD_2666 or ECBD_2247 or ECBD_3378
   Rhea 28462, 28465; MetaNetX MNXR103370

221. Pyruvate transport via diffusion (extracellular to periplasm)
   Pyruvate [extracellular space] <-> Pyruvate [periplasm]
   Genes: ECBD_3378 or ECBD_2666 or ECBD_2247 or ompC
   MetaNetX MNXR103384

222. Quinate transport via diffusion (extracellular to periplasm)
   Quinate [extracellular space] <-> Quinate [periplasm]
   Genes: ompC or ECBD_2247 or ECBD_3378 or ECBD_2666
   Rhea 35197, 35195; MetaNetX MNXR103397

223. Ribose 5-phosphate transport via diffusion (extracellular to periplasm)
   Alpha-D-Ribose 5-phosphate [extracellular space] <-> Alpha-D-Ribose 5-phosphate [periplasm]
   Genes: ECBD_3378 or ECBD_2666 or ECBD_2247 or ompC
   MetaNetX MNXR103411

224. D-sorbitol transport via diffusion (extracellular to periplasm)
   D-Sorbitol [extracellular space] <-> D-Sorbitol [periplasm]
   Genes: ECBD_3378 or ECBD_2666 or ECBD_2247 or ompC
   MetaNetX MNXR104288

225. Succinate transport via diffusion (extracellular to periplasm)
   Succinate [extracellular space] <-> Succinate [periplasm]
   Genes: ECBD_3378 or ECBD_2666 or ECBD_2247 or ompC
   MetaNetX MNXR104619

226. Sucrose transport transport via diffusion (extracellular to periplasm)
   Sucrose [extracellular space] <-> Sucrose [periplasm]
   Genes: ECBD_3378 or ECBD_2666 or ECBD_2247 or ompC
   MetaNetX MNXR104641

227. Selenate transport via diffusion (extracellular to periplasm)
   Selenate [extracellular space] <-> Selenate [periplasm]
   Genes: ECBD_2247 or ECBD_2666 or ompC or ECBD_3378
   Rhea 34889, 34887; MetaNetX MNXR104327

228. Sulfoaceate transport via diffusion (extracellular to periplasm)
   Sulfoacetate [extracellular space] <-> Sulfoacetate [periplasm]
   Genes: ECBD_2247 or ompC or ECBD_3378 or ECBD_2666
   MetaNetX MNXR104646

229. D-tartrate transport via diffusion (extracellular to periplasm)
   D-tartrate [extracellular space] <-> D-tartrate [periplasm]
   Genes: ECBD_2247 or ompC or ECBD_3378 or ECBD_2666
   Rhea 35199, 35200; MetaNetX MNXR104722

230. L-serine transport via diffusion (extracellular to periplasm)
   L-Serine [extracellular space] <-> L-Serine [periplasm]
   Genes: ECBD_3378 or ECBD_2666 or ECBD_2247 or ompC
   Rhea 35033, 35034; MetaNetX MNXR104354

231. Tartrate transport via diffusion (extracellular to periplasm)
   L-tartrate [extracellular space] <-> L-tartrate [periplasm]
   Genes: ECBD_3378 or ECBD_2666 or ECBD_2247 or ompC
   MetaNetX MNXR104724

232. Taurine transport via diffusion (extracellular to periplasm)
   Taurine [extracellular space] <-> Taurine [periplasm]
   Genes: ECBD_3378 or ECBD_2666 or ECBD_2247 or ompC
   MetaNetX MNXR104733

233. Thiocyanate transport via diffusion (extracellular to periplasm)
   Thiocyanate [extracellular space] <-> Thiocyanate [periplasm]
   Genes: ECBD_3378 or ECBD_2666 or ECBD_2247 or ompC
   MetaNetX MNXR104749

234. Shikimate transport via diffusion (extracellular to periplasm)
   Shikimate [extracellular space] <-> Shikimate [periplasm]
   Genes: ECBD_3378 or ECBD_2666 or ECBD_2247 or ompC
   MetaNetX MNXR104394

235. Selenite transport via diffusion (extracellular to periplasm)
   Selenite [extracellular space] <-> Selenite [periplasm]
   Genes: ECBD_2247 or ECBD_2666 or ompC or ECBD_3378
   Rhea 34894, 34891; MetaNetX MNXR104325

236. SO2 transport via diffusion (extracellular to periplasm)
   Sulfur dioxide [extracellular space] <-> Sulfur dioxide [periplasm]
   Genes: ECBD_3378 or ECBD_2666 or ECBD_2247 or ompC
   MetaNetX MNXR104456

237. Sulfite transport via diffusion (extracellular to periplasm)
   Sulfite [extracellular space] <-> Sulfite [periplasm]
   Genes: ECBD_3378 or ECBD_2666 or ECBD_2247 or ompC
   MetaNetX MNXR104460

238. Sulfate transport via diffusion (extracellular to periplasm)
   Sulfate [extracellular space] <-> Sulfate [periplasm]
   Genes: ECBD_3378 or ECBD_2666 or ECBD_2247 or ompC
   Rhea 34983, 34984; MetaNetX MNXR104469

239. Thymidine transport via diffusion (extracellular to periplasm)
   Thymidine [extracellular space] <-> Thymidine [periplasm]
   Genes: ECBD_3378 or ECBD_2666 or ECBD_2247 or ompC
   MetaNetX MNXR104821

240. Thiamine transport via diffusion (extracellular to periplasm)
   Thiamin [extracellular space] <-> Thiamin [periplasm]
   Genes: ECBD_3378 or ECBD_2666 or ECBD_2247 or ompC
   MetaNetX MNXR131128

241. Spermidine transport via diffusion (extracellular to periplasm)
   Spermidine [extracellular space] <-> Spermidine [periplasm]
   Genes: ECBD_3378 or ECBD_2666 or ECBD_2247 or ompC
   Rhea 35040, 35039; MetaNetX MNXR104495

242. Phospho-L-threonine transport via diffusion (extracellular to periplasm)
   L-Threonine O-3-phosphate [extracellular space] <-> L-Threonine O-3-phosphate [periplasm]
   Genes: ECBD_3378 or ECBD_2666 or ECBD_2247 or ompC
   MetaNetX MNXR104845

243. L-threonine transport via diffusion (extracellular to periplasm)
   L-Threonine [extracellular space] <-> L-Threonine [periplasm]
   Genes: ECBD_3378 or ECBD_2666 or ECBD_2247 or ompC
   Rhea 35022, 35020; MetaNetX MNXR104852

244. Thymine transport via diffusion (extracellular to periplasm)
   Thymine [extracellular space] <-> Thymine [periplasm]
   Genes: ECBD_2666 or ECBD_2247 or ompC or ECBD_3378
   MetaNetX MNXR104853

245. UDP-N-acetyl-D-glucosamine transport via diffusion (extracellular to periplasm)
   UDP-N-acetyl-D-glucosamine [extracellular space] <-> UDP-N-acetyl-D-glucosamine [periplasm]
   Genes: ECBD_3378 or ECBD_2666 or ECBD_2247 or ompC
   MetaNetX MNXR105021

246. Trimethylamine N-oxide transport via diffusion (extracellular to periplasm)
   Trimethylamine N-oxide [extracellular space] <-> Trimethylamine N-oxide [periplasm]
   Genes: ECBD_3378 or ECBD_2666 or ECBD_2247 or ompC
   MetaNetX MNXR104882

247. Trimethylamine transport via diffusion (extracellular to periplasm)
   Trimethylamine [extracellular space] <-> Trimethylamine [periplasm]
   Genes: ECBD_3378 or ECBD_2666 or ECBD_2247 or ompC
   MetaNetX MNXR104884

248. UDP-N-acetyl-D-galactosamine transport via diffusion (extracellular to periplasm)
   UDP-N-acetyl-D-galactosamine [extracellular space] <-> UDP-N-acetyl-D-galactosamine [periplasm]
   Genes: ECBD_3378 or ECBD_2666 or ECBD_2247 or ompC
   MetaNetX MNXR105046

249. UDPgalactose transport via diffusion (extracellular to periplasm)
   UDPgalactose [extracellular space] <-> UDPgalactose [periplasm]
   Genes: ECBD_3378 or ECBD_2666 or ECBD_2247 or ompC
   MetaNetX MNXR105061

250. Trehalose transport via diffusion (extracellular to periplasm)
   Trehalose [extracellular space] <-> Trehalose [periplasm]
   Genes: ECBD_3378 or ECBD_2666 or ECBD_2247 or ompC
   Rhea 17631, 17632; MetaNetX MNXR104933

251. UDP-D-glucuronate transport via diffusion (extracellular to periplasm)
   UDP-D-glucuronate [extracellular space] <-> UDP-D-glucuronate [periplasm]
   Genes: ECBD_3378 or ECBD_2666 or ECBD_2247 or ompC
   MetaNetX MNXR105066

252. UDPglucose transport via diffusion (extracellular to periplasm)
   UDPglucose [extracellular space] <-> UDPglucose [periplasm]
   Genes: ECBD_3378 or ECBD_2666 or ECBD_2247 or ompC
   MetaNetX MNXR143086

253. L-tryptophan transport via diffusion (extracellular to periplasm)
   L-Tryptophan [extracellular space] <-> L-Tryptophan [periplasm]
   Genes: ECBD_3378 or ECBD_2666 or ECBD_2247 or ompC
   MetaNetX MNXR104949

254. Thiosulfate transport via diffusion (extracellular to periplasm)
   Thiosulfate [extracellular space] <-> Thiosulfate [periplasm]
   Genes: ECBD_3378 or ECBD_2666 or ECBD_2247 or ompC
   Rhea 32808, 32810; MetaNetX MNXR104966

255. Tetracycline transport via diffusion (extracellular to periplasm)
   Tetracycline [extracellular space] <-> Tetracycline [periplasm]
   Genes: ECBD_2247 or ompC or ECBD_2666 or ECBD_3378
   Rhea 35242, 35240; MetaNetX MNXR104976

256. Tungstate transport via diffusion (extracellular to periplasm)
   Tungstate [extracellular space] <-> Tungstate [periplasm]
   Genes: ompC or ECBD_2247 or ECBD_3378 or ECBD_2666
   Rhea 32842, 32841; MetaNetX MNXR104979

257. Tyramine transport via diffusion (extracellular to periplasm)
   Tyramine [extracellular space] <-> Tyramine [periplasm]
   Genes: ECBD_3378 or ECBD_2666 or ECBD_2247 or ompC
   MetaNetX MNXR104985

258. UMP transport via diffusion (extracellular to periplasm)
   UMP [extracellular space] <-> UMP [periplasm]
   Genes: ECBD_2666 or ECBD_2247 or ompC or ECBD_3378
   Rhea 27927, 27929; MetaNetX MNXR105127

259. Phopho-L-tyrosine transport via diffusion (extracellular to periplasm)
   Phosphotyrosine [extracellular space] <-> Phosphotyrosine [periplasm]
   Genes: ompC or ECBD_3378 or ECBD_2666 or ECBD_2247
   MetaNetX MNXR104999

260. Uracil transport via diffusion (extracellular to periplasm)
   Uracil [extracellular space] <-> Uracil [periplasm]
   Genes: ECBD_3378 or ECBD_2666 or ECBD_2247 or ompC
   Rhea 27320, 28622; MetaNetX MNXR105147

261. L-tyrosine transport via diffusion (extracellular to periplasm)
   L-Tyrosine [extracellular space] <-> L-Tyrosine [periplasm]
   Genes: ECBD_3378 or ECBD_2666 or ECBD_2247 or ompC
   MetaNetX MNXR105002

262. L-valine transport via diffusion (extracellular to periplasm)
   L-Valine [extracellular space] <-> L-Valine [periplasm]
   Genes: ECBD_3378 or ECBD_2666 or ECBD_2247 or ompC
   Rhea 29706, 29703; MetaNetX MNXR105190

263. Urea transport via diffusion (extracellular to periplasm)
   Urea [extracellular space] <-> Urea [periplasm]
   Genes: ECBD_3378 or ECBD_2666 or ECBD_2247 or ompC
   Rhea 32802, 32799; MetaNetX MNXR105156

264. Xanthine transport via diffusion (extracellular to periplasm)
   Xanthine [extracellular space] <-> Xanthine [periplasm]
   Genes: ECBD_3378 or ECBD_2666 or ECBD_2247 or ompC
   MetaNetX MNXR105226

265. XMP transport via diffusion (extracellular to periplasm)
   Xanthosine 5'-phosphate [extracellular space] <-> Xanthosine 5'-phosphate [periplasm]
   Genes: ECBD_3378 or ECBD_2666 or ECBD_2247 or ompC
   MetaNetX MNXR105231

266. Xanthosine transport via diffusion (extracellular to periplasm)
   Xanthosine [extracellular space] <-> Xanthosine [periplasm]
   Genes: ECBD_3378 or ECBD_2666 or ECBD_2247 or ompC
   MetaNetX MNXR105247

267. L-xylulose transport via diffusion (extracellular to periplasm)
   L-Xylulose [extracellular space] <-> L-Xylulose [periplasm]
   Genes: ECBD_3378 or ECBD_2666 or ECBD_2247 or ompC
   MetaNetX MNXR138931

268. D-xylose transport via diffusion (extracellular to periplasm)
   D-Xylose [extracellular space] <-> D-Xylose [periplasm]
   Genes: ECBD_3378 or ECBD_2666 or ECBD_2247 or ompC
   MetaNetX MNXR105270

269. Zinc (Zn+2) transport via diffusion (extracellular to periplasm)
   Zinc [extracellular space] <-> Zinc [periplasm]
   Genes: ECBD_3378 or ECBD_2666 or ECBD_2247 or ompC
   Rhea 29353, 29351; MetaNetX MNXR105280

270. Pantothenate transport via diffusion (extracellular to periplasm)
   (R)-Pantothenate [extracellular space] <-> (R)-Pantothenate [periplasm]
   Genes: ECBD_3378 or ECBD_2666 or ECBD_2247 or ompC
   Rhea 34978, 34975; MetaNetX MNXR103051

271. D-arabinose transport via diffusion (extracellular to periplasm)
   D Arabinose [extracellular space] <-> D Arabinose [periplasm]
   Genes: ECBD_3378 or ECBD_2666 or ECBD_2247 or ompC
   MetaNetX MNXR95912